p62/SQSTM1 inhibition of TLR4-mediated signaling via ECSIT (Human)
Organism: Homo sapiens
Type: Gene Ontology causal activity model

Activities:
1. molecular sequestering activity, enabled by SQSTM1 [PMID 31281713]
   input: ECSIT [PMID 31281713]
   occurs in: cytoplasm [PMID 31281713]
   part of: negative regulation of toll-like receptor 4 signaling pathway [PMID 31281713]
   removes input for (-) step 2 (TRAF6 ubiquitin protein ligase activity) [PMID 31281713]

2. ubiquitin protein ligase activity, enabled by TRAF6 [PMID 33799071]
   input: ECSIT [PMID 21525932]
   occurs in: cytoplasm [PMID 22851693]
   part of: protein K63-linked ubiquitination (part of toll-like receptor 4 signaling pathway) [PMID 33799071]
   directly positively regulates (+) step 3 (ECSIT molecular adaptor activity) [PMID 33799071]

3. molecular adaptor activity, enabled by ECSIT [PMID 25371197]
   input: TRAF6 [PMID 25371197]; MAP3K7 [PMID 25371197]
   occurs in: cytoplasm [PMID 25371197]
   part of: toll-like receptor 4 signaling pathway [PMID 25371197]

Gene products: ECSIT, MAP3K7, SQSTM1, TRAF6